Lipoprotein biosynthesis (signal peptide cleavage) in Shigella boydii serotype 18 (strain CDC 3083-94 / BS512)

Class: Protein modification

Member: Lipoprotein signal peptidase, gene lspA (SbBS512_E0031), UniProt B2U246, EC 3.4.23.36
  Release of signal peptides from bacterial membrane prolipoproteins. Hydrolyzes -Xaa-Yaa-Zaa-|-(S,diacylglyceryl)Cys-, in which Xaa is hydrophobic (preferably Leu), and Yaa (Ala or Ser) and Zaa (Gly or Ala) have small, neutral side chains.
  Location: Cell inner membrane; Multi-pass membrane protein
  Function: This protein specifically catalyzes the removal of signal peptides from prolipoproteins.
  Evidence for the pathway: by sequence model
